Kinetic measurements of one enzymatic reaction
Spinacia oleracea: 3-hydroxyoctanoyl-[acyl-carrier-protein] dehydratase (EC 4.2.1.59). Source: Purification and characterizations of beta-Ketoacyl-[acyl-carrier-protein] reductase, beta-hydroxyacyl-[acyl-carrier-protein] dehydrase, and enoyl-[acyl-carrier-protein] reductase from Spinacia oleracea leaves (PMID 6756317).
  - reverse direction; tissue leaf; 25 °C; Km(trans-Dec-2-enoyl-[acp]) 5.5e-06 M, concentration(unknown compound) 0.000105 mg/ml, concentration(trans-Dec-2-enoyl-[acp]) 0 to 1.7e-05 M, Vmax 0.0006767 mol s^-1 g^-1

Reaction: (3R)-3-Hydroxydecanoyl-[acyl-carrier protein] <-> H2O + trans-Dec-2-enoyl-[acp] (SABIO-RK)